Organism: Clostridium botulinum A str. ATCC 3502
Source: RegPrecise 3
Regulator type: RNA regulatory element
Size: 7 genes in 2 operons
Method: comparative genomics reconstruction; positions are relative to the first gene's start codon

Regulated operons:
Operon queT
  Element: TAATAGACAGTTCGT... at -54 (score 24)
  queT (CBO3177): Substrate-specific component QueT (COG4708) of predicted queuosine-regulated ECF transporter
Operon COG1924-COG1775-queD-queE-folE-queC
  Element: TAAAGACAGTTCGTA... at -417 (score 23.7)
  COG1924 (CBO1552): Activator of 2-hydroxyglutaryl-CoA dehydratase (HSP70-class ATPase domain)
  COG1775 (CBO1553): Benzoyl-CoA reductase/2-hydroxyglutaryl-CoA dehydratase subunit, BcrC/BadD/HgdB
  queD (CBO1554): Queuosine biosynthesis QueD, PTPS-I
  queE (CBO1555): Queuosine Biosynthesis QueE Radical SAM
  folE (CBO1556): GTP cyclohydrolase I (EC 3.5.4.16) type 1
  queC (CBO1557): Queuosine Biosynthesis QueC ATPase

Regulon: PreQ1 regulon
Biological process: Queuosine biosynthesis
Effector: Pre-queuosine1
Regulator family: RF00522
Regulog: PreQ1 - Clostridiaceae
